# Levobupivacaine (PW126534)

Organism: Homo sapiens
Category: Drug Action

## Summary
Levobupivacaine is an anaesthetic most commonly used for nerve block, it belonds to the pipecoloxylidide family. It is an enantiomer of bupivacaine, capable of less vasodilation and longer duration of action. Adverse effects only are anticipated if levobupivacaine is administered incorrectly, which leads to systemic exposure and toxicity due to overexposure. Levobupivacaine acts as an anaesthetic through blocking nerve impulse generation and conduction, by reducing the rate of action potential through binding of the intracellular portion of sodium channels and blocks the sodium influx into nerve cells. Levobupivacaine is metabolized by CYP3A4 and CYP1A2 into desbutyl levobupivacaine and 3-hydroxy levobupivacaine. 3-hydroxy levobupivacaine is capable of being further metabolized to glucuronide and sulfate conjugates.

## Proteins
Voltage-dependent P/Q-type calcium channel subunit alpha-1A (CACNA1A, O00555); Voltage-dependent L-type calcium channel subunit beta-1 (CACNB1, Q02641); Voltage-dependent calcium channel subunit alpha-2/delta-2 (CACNA2D2, Q9NY47); Ryanodine receptor 2 (RYR2, Q92736); Tropomyosin alpha-1 chain (TPM1, P09493); Tropomyosin beta chain (TPM2, P07951); Sodium channel protein type 5 subunit alpha (SCN5A, Q14524); Potassium voltage-gated channel subfamily D member 3 (KCND3, Q9UK17); Kv channel-interacting protein 2 (KCNIP2, Q9NS61); Potassium voltage-gated channel subfamily E member 2 (KCNE2, Q9Y6J6); Potassium voltage-gated channel subfamily H member 2 (KCNH2, Q12809); Putative Dol-P-Glc:Glc(2)Man(9)GlcNAc(2)-PP-Dol alpha-1,2-glucosyltransferase (ALG10B, Q5I7T1); Potassium voltage-gated channel subfamily KQT member 1 (KCNQ1, P51787); Potassium voltage-gated channel subfamily E member 1 (KCNE1, P15382); ATP-binding cassette sub-family C member 8 (ABCC8, Q09428); ATP-sensitive inward rectifier potassium channel 8 (KCNJ8, Q15842); ATP-sensitive inward rectifier potassium channel 11 (KCNJ11, Q14654); ATP-binding cassette sub-family C member 9 (ABCC9, O60706); Inward rectifier potassium channel 2 (KCNJ2, P63252); Inward rectifier potassium channel 4 (KCNJ4, P48050); Potassium voltage-gated channel subfamily A member 5 (KCNA5, P22460); Disks large homolog 1 (DLG1, Q12959); G protein-activated inward rectifier potassium channel 1 (KCNJ3, P48549); G protein-activated inward rectifier potassium channel 4 (KCNJ5, P48544); Potassium channel subfamily K member 1 (KCNK1, O00180); Potassium/sodium hyperpolarization-activated cyclic nucleotide-gated channel 4 (HCN4, Q9Y3Q4); Voltage-dependent T-type calcium channel subunit alpha-1H (CACNA1H, O95180); Voltage-dependent T-type calcium channel subunit alpha-1G (CACNA1G, O43497); cAMP-dependent protein kinase catalytic subunit alpha (PRKACA, P17612); cAMP-dependent protein kinase type I-alpha regulatory subunit (PRKAR1A, P10644)

## Compounds and other labels in the diagram
Levobupivacaine; Sodium; Troponin

## References
PMID 10776835, PMID 9777312, PMID 20394458